MNXR185891: reaction in the MetaNetX namespace

Reaction: Peptidyl-Carrier-Protein-L-proline + 2 an oxidized electron-transfer flavoprotein = PCP-pyrrole-2-carboxylate + 2 a reduced electron-transfer flavoprotein
Not balanced or not checked.
Compounds:
- Peptidyl-Carrier-Protein-L-proline (MNXM1091384; seedM:cpd36315), C19H34N4O9PS*2, charge 1, SMILES [*][NH2+][C@@H](COP(=O)([O-])OCC(C)(C)[C@@H](O)C(=O)NCCC(=O)NCCSC(=O)[C@@H]1CCC[NH2+]1)C([*])=O
- an oxidized electron-transfer flavoprotein (MNXM53428; metacycM:ETF-Oxidized), C13H10N4O2*, charge -1, SMILES [*]CN1C2=CC(C)=C(C)C=C2N=C2C(=O)[N-]C(=O)N=C21
- PCP-pyrrole-2-carboxylate (MNXM1101124; seedM:cpd36965), C19H29N4O9PS*2, charge 0, SMILES [*][NH2+][C@@H](COP(=O)([O-])OCC(C)(C)[C@@H](O)C(=O)NCCC(=O)NCCSC(=O)C1=CC=CN1)C([*])=O
- a reduced electron-transfer flavoprotein (MNXM2229; metacycM:ETF-Reduced), C13H13N4O2*, charge 0, SMILES [*]CN1C2=C(C=C(C)C(C)=C2)NC2=C1NC(=O)NC2=O

The same reaction in each source database:
- ModelSEED rxn44710: H+ + 2 ETF-Oxidized + Peptidyl-Carrier-Protein-L-proline = 2 ETF-Reduced + PCP-pyrrole-2-carboxylate
